Relations of Homo sapiens MRPL11 in Comparative Toxicogenomics Database, through Pathway Commons
This database curates links between chemicals and genes. Its gene-to-gene pairs are inferred by rule, often only because both genes are linked to the same chemical, so the cited papers may not show a direct effect.

MRPL11 has its expression controlled by FGF2 [PMID 37664457].
MRPL11 has its state changed by AQP7 [PMID 11972053, 32406909]; AQP9 [PMID 11972053, 19341753, 32406909]; AS3MT [PMID 28537708, 32406909]; CTSL [PMID 23968587, 32406909]; GSTO1 [PMID 16930657, 32406909]; PNP [PMID 12928150, 19248796, 32406909]; SLCO1B1 [PMID 16479312, 32406909].
MRPL11 is affected by (+)-catechin [PMID 24763279]; 4,4'-sulfonyldiphenol [PMID 34186270]; Lactic Acid [PMID 30851411]; Vitamin E [PMID 19244175]; all-trans-retinoic acid [PMID 23724009, 33167477]; arsenite(3-) [PMID 32406909]; atrazine [PMID 22378314]; benzo[a]pyrene [PMID 27901495]; bisphenol A [PMID 30903817, 34186270]; copper(II) sulfate [PMID 19549813]; cyclosporin A [PMID 25562108]; hydralazine [PMID 17183730]; ivermectin [PMID 32959892]; ketoconazole [PMID 36621641]; lipopolysaccharide [PMID 31059760]; ozone [PMID 35430440]; paracetamol [PMID 25704631, 29067470, 31059760, 33387578]; ribonucleotide; sodium arsenite [PMID 33939924]; temozolomide [PMID 31758290]; tunicamycin [PMID 22378314]; valproic acid [PMID 17183730].
MRPL11 is in a complex with CAPRIN1; G3BP1.